Pathway: AMP biosynthesis via de novo pathway
Organism: Lactococcus lactis subsp. cremoris (strain MG1363)

Class: Purine metabolism

Sub-pathway: AMP from IMP
Step 1 of 2: Adenylosuccinate synthetase, gene purA (llmg_2201), UniProt A2RN80, EC 6.3.4.4
  IMP + L-aspartate + GTP = N(6)-(1,2-dicarboxyethyl)-AMP + GDP + phosphate + 2 H(+) [RHEA:15753]
  Cofactors: Mg(2+)
  Location: Cytoplasm
  Function: Plays an important role in the de novo pathway of purine nucleotide biosynthesis. Catalyzes the first committed step in the biosynthesis of AMP from IMP.
  Evidence for the pathway: by sequence model
